MNXR168329: reaction in the MetaNetX namespace

Reaction: UDP + an N-acyl-beta-D-glucosyl-(1<->1')-sphinganine = UDP-alpha-D-glucose + an N-acylsphinganine
Not balanced or not checked.
Compounds:
- UDP (MNXM1102128; chebi:58223), C9H11N2O12P2, charge -3, SMILES O=C1C=CN([C@@H]2O[C@H](COP(=O)([O-])OP(=O)([O-])[O-])[C@@H](O)[C@H]2O)C(=O)N1
- an N-acyl-beta-D-glucosyl-(1<->1')-sphinganine (MNXM114351; chebi:82919), C25H48NO8*, charge 0, SMILES [*]C(=O)N[C@@H](CO[C@@H]1O[C@H](CO)[C@@H](O)[C@H](O)[C@H]1O)[C@H](O)CCCCCCCCCCCCCCC
- UDP-alpha-D-glucose (MNXM1364019; chebi:58885), C15H22N2O17P2, charge -2, SMILES O=C1C=CN([C@@H]2O[C@H](COP(=O)([O-])OP(=O)([O-])O[C@H]3O[C@H](CO)[C@@H](O)[C@H](O)[C@H]3O)[C@@H](O)[C@H]2O)C(=O)N1
- an N-acylsphinganine (MNXM1364529; chebi:31488), C19H38NO3*, charge 0, SMILES [*]C(=O)N[C@@H](CO)[C@H](O)CCCCCCCCCCCCCCC

The same reaction in each source database:
- Rhea 43360: an N-acylsphinganine + UDP-alpha-D-glucose = an N-acyl-beta-D-glucosyl-(1<->1')-sphinganine + UDP + H(+)
